Amsacrine
Drosophila melanogaster, Comparative Toxicogenomics Database, MeSH D000677

Amsacrine results in increased activity of protein:
- Top2 (PMID 9062121)

Interactions in context:
- CP 80080 inhibits the reaction [Amsacrine results in increased activity of TOP2 protein] (PMID 9062121)
